MNXR167904: reaction in the MetaNetX namespace

Reaction: 2-oxoglutarate + O2 + L-ornithine = CO2 + (3S)-3-hydroxy-L-ornithine + succinate
Mass and charge balanced.

The same reaction in each source database:
- Rhea 40931: L-ornithine + 2-oxoglutarate + O2 = (3S)-3-hydroxy-L-ornithine + succinate + CO2
